Regulation of cell proliferation and cell death by PKCE
Protein kinase Cε makes the life and death decision. Alakananda Basu, et al. Cell Signal. ;19(8):1633-1642. PMC1986651, F1

Regulation of cell proliferation and cell death by PKCε. PKCε can cause disordered cell growth by stimulating the Raf/MEK/ERK pathway downstream of Ras proto-oncogene. It can also send survival signal via the PI3K/Akt pathway. PKCε can increase phosphorylation of Akt at Ser473 by facilitating interaction of Akt with a putative PDK2, such as DNA-PK. PKCε has been shown to increase the levels of antiapoptotic Bcl-2. It can interact with Bax and inhibit its activation, dimerization and translocation to mitochondria. It can also phosphorylate Bad and prevents its translocation to the mitochondria. An increase in the ratio of anti- to proapoptotic Bcl-2 family members in the mitochondria inhibits release of cytochrome c from the mitochondria and prevents activation of procaspase-9. PKCε can also inhibit receptor-initiated cell death pathway by decreasing the level of Bid and thus decreasing the amount of truncated Bid in the mitochondria. PKCε is a substrate for caspase-7. In response to apoptotic stimuli, full-length PKCε is cleaved at the hinge region to generate the C-terminal catalytic domain, which is active in the absence of cofactors.

Text mining of the figure suggests these Homo sapiens genes: PDK1, BID, PDK2, BAD, ELK1
